CDKL5 (Homo sapiens): relations recorded in PhosphoSitePlus

CDKL5 controls phosphorylation of CEP131 [PMID 23186163, 23312004, 24719451, 27251275, 30266825]; CLSPN [PMID 34605059]; DLG5 [PMID 23186163, 23312004, 23749302, 25159151, 27251275, 30266825]; ELOA [PMID 21406692, 21983960, 34605059]; EP400 [PMID 20363803, 34605059]; HNRNPF [PMID 23186163, 23312004, 23749302, 24719451, 27251275, 34605059]; LRRC4C [PMID 22922712]; MAP1A [PMID 18510355, 19690332, 20886841, 22617229, 23749302, 35280940]; MAP1S [PMID 17287340, 21983960, 24719451, 30266825, 34605059]; MAPRE2 [PMID 17287340, 18669648, 23186163, 23312004, 24275569, 34605059]; MPLKIP [PMID 21983960, 23186163, 23312004, 23749302, 24275569, 24670416 and 3 more]; PHF23 [PMID 21712546, 22115753, 22617229, 23186163, 23312004, 23749302 and 4 more]; PPP1R26 [PMID 34605059]; RBMX [PMID 19651622, 21406692, 21983960, 22496350, 22617229, 23186163 and 5 more]; RPL13 [PMID 20860994, 23186163, 23312004, 24719451, 34605059]; SMTN [PMID 23312004, 23749302, 27251275, 34605059]; TCOF1 [PMID 17287340, 34605059]; TNRC18 [PMID 24719451, 25850435, 34605059]; VIRMA [PMID 23186163, 34605059]; YLPM1 [PMID 20363803, 23186163, 23312004, 23749302, 24719451, 27251275 and 1 more]; ZC3H14 [PMID 23186163, 34605059]; ZKSCAN8 [PMID 34605059]; ZNF592 [PMID 34605059].
CDKL5 has its phosphorylation controlled by DYRK1A [PMID 20097925, 27840050].